MNXR147358: gluconolactonase

Reaction: PMF (MNXM01) [side 1] + D-glucono-1,5-lactone (MNXM1369177) [side 1] + H2O (WATER) [side 1] = PMF (MNXM01) [side 2] + H(+) (MNXM1) [side 1] + D-gluconate (MNXM341) [side 1]
Mass and charge balanced. Transport between compartments.

The same reaction in each source database:
- ModelSEED rxn12197 (gluconolactonase): H2O [inside] + Gluconolactone [inside] = H+ [outside] + GLCN [inside]
